Equation: a primary amine + 3'-phosphoadenylyl sulfate = a sulfamate + adenosine 3',5'-bisphosphate + 2 H(+)
Left side:
- a primary amine [primary ammonium ion]: CHEBI:65296; formula H3NR, charge 1; SMILES *[NH3+]
- 3'-phosphoadenylyl sulfate [3'-phosphonato-5'-adenylyl sulfate(4−)]: CHEBI:58339; formula C10H11N5O13P2S, charge -4; SMILES Nc1ncnc2c1ncn2[C@@H]1O[C@H](COP(=O)([O-])OS(=O)(=O)[O-])[C@@H](OP(=O)([O-])[O-])[C@H]1O
Right side:
- a sulfamate [sulfamate]: CHEBI:131822; formula HNO3SR, charge -1; SMILES *NS(=O)(=O)[O-]
- adenosine 3',5'-bisphosphate [adenosine 3',5'-bismonophosphate(4−)]: CHEBI:58343; formula C10H11N5O10P2, charge -4; SMILES Nc1ncnc2c1ncn2[C@@H]1O[C@H](COP(=O)([O-])[O-])[C@@H](OP(=O)([O-])[O-])[C@H]1O
- 2 x H(+) [hydron]: CHEBI:15378; formula H, charge 1; SMILES [H+]
Reaction SMILES (left to right): *[NH3+].NC1=NC=NC2=C1N=CN2[C@@H]1O[C@H](COP(=O)([O-])OS(=O)(=O)[O-])[C@@H](OP(=O)([O-])[O-])[C@H]1O>>*NS(=O)(=O)[O-].NC1=NC=NC2=C1N=CN2[C@@H]1O[C@H](COP(=O)([O-])[O-])[C@@H](OP(=O)([O-])[O-])[C@H]1O.[H+].[H+]
Status: approved, chemically balanced.

Enzymes curated in Swiss-Prot (2 proteins, 2 organisms):
- Mus musculus (Mouse): Sult3a1 (O35403)
- Oryctolagus cuniculus (Rabbit): SULT3A1 (O46640)

Literature: PMID:3475273, PMID:14439731

Enzyme classification: EC 2.8.2.3, amine sulfotransferase
Gene Ontology function: GO:0047685 amine sulfotransferase activity
Cross-references: MetaCyc ARYLAMINE-SULFOTRANSFERASE-RXN; KEGG R02809
Rhea entry RHEA:24136.
